Organism: Homo sapiens
Source: HPA subcellular, location

Members (6143):
- NAGK, NAIF1, NANOG, NANOGP8, NANOS1, NANOS3, NANS, NAP1L3, NAP1L4, NAP1L5, NAPRT, NARF, NARS2, NASP, NAT16, NAT9, NAV2, NAXE, NBEAL1, NBN, NBPF3, NBPF4, NBPF6, NBR1, NCAPD2, NCAPD3, NCAPG2, NCAPH, NCAPH2, NCBP1, NCBP2, NCKIPSD, NCL, NCLN, NCOA1, NCOA2, NCOA3, NCOA5, NCOA6, NCOA7, NCOR1, NCOR2, NDC80, NDN, NDOR1, NDP, NDRG2, NDUFA6, NDUFA9, NDUFB2
- NDUFB4, NDUFB5, NDUFB6, NDUFV2, NECAB1, NEDD1, NEDD4, NEDD8, NEDD9, NEFH, NEFL, NEIL1, NEIL2, NEIL3, NEK1, NEK10, NEK11, NEK2, NEK5, NEK6, NEK7, NELFA, NELFB, NELFCD, NELFE, NEMF, NEMP1, NEMP2, NEO1, NEPRO, NET1, NEU3, NEUROD4, NEUROG1, NEUROG3, NEXMIF, NF1, NF2, NFAT5, NFATC1, NFATC2, NFATC2IP, NFATC3, NFE2, NFE2L1, NFE2L2, NFE2L3, NFIA, NFIB, NFIC
- NFIX, NFKB1, NFKB2, NFKBIB, NFKBIE, NFKBIL1, NFRKB, NFS1, NFU1, NFX1, NFXL1, NFYA, NFYB, NFYC, NGDN, NGFR, NGRN, NHEJ1, NHLH2, NHLRC1, NHLRC2, NHSL1, NHSL2, NHSL3, NIBAN2, NICN1, NINL, NIP7, NIPAL3, NIPBL, NISCH, NKAP, NKAPL, NKIRAS2, NKRF, NKTR, NKX2-5, NKX2-6, NKX2-8, NKX3-1, NKX3-2, NKX6-1, NLE1, NLK, NLRP1, NLRP10, NMD3, NME7, NMI, NMNAT1
- NMRAL1, NMRK1, NMRK2, NOC3L, NOC4L, NOCT, NOL12, NOL3, NOL4, NOL4L, NOL6, NONO, NOP14, NOP58, NOP9, NOPCHAP1, NOS1, NOS1AP, NOSIP, NOTCH1, NOTCH2, NOTCH3, NOTO, NOVA1, NOVA2, NPAP1, NPAS1, NPAS2, NPAS3, NPAS4, NPAT, NPDC1, NPEPL1, NPHP3, NPHP4, NPIPA1, NPIPA2, NPIPA3, NPIPA5, NPIPA7, NPIPA8, NPIPA9, NPIPB11, NPIPB12, NPIPB13, NPIPB15, NPIPB2, NPIPB3, NPIPB4, NPIPB5
- NPIPB6, NPIPB7, NPIPB8, NPIPB9, NPLOC4, NPM1, NPM2, NPNT, NPR1, NPTXR, NQO2, NR0B2, NR1D2, NR1H2, NR1H3, NR1H4, NR1I2, NR1I3, NR2C1, NR2C2, NR2C2AP, NR2F1, NR2F2, NR3C1, NR3C2, NR4A1, NR5A1, NR6A1, NRARP, NRBF2, NRCAM, NRDC, NRDE2, NRF1, NRG1, NRG2, NRIP1, NRIP2, NRK, NRL, NRP2, NRSN2, NSA2, NSD1, NSD2, NSD3, NSFL1C, NSMCE1, NSMCE2, NSMCE4A
- NSMF, NSRP1, NSUN2, NSUN5, NT5C1B, NT5C3A, NT5DC1, NT5E, NTAN1, NTAQ1, NTMT1, NTN1, NUAK1, NUAK2, NUB1, NUBP2, NUCKS1, NUDCD1, NUDT15, NUDT16, NUDT17, NUDT18, NUDT2, NUDT22, NUDT5, NUDT7, NUF2, NUFIP1, NUFIP2, NUGGC, NUMA1, NUP107, NUP188, NUP35, NUP37, NUP42, NUP43, NUP50, NUP54, NUP62, NUP85, NUP88, NUPR1, NUSAP1, NXF1, NXF3, NXPE3, NXT1, NXT2, NYAP2
- NYNRIN, OAF, OARD1, OAS1, OAS3, OASL, OAT, OAZ3, OBI1, ODAM, ODR4, OGFOD1, OGFOD2, OGFOD3, OGFR, OGFRL1, OGG1, OGT, OLFM1, OLFM2, OLFM4, OLFML2A, OLIG2, OLR1, OMA1, ONECUT1, ONECUT2, ONECUT3, OPA1, OPA3, OPHN1, OPRK1, OR13C2, OR13C5, OR13C9, ORAI2, ORAI3, ORC1, ORC2, ORC3, ORC4, ORC5, ORC6, OSBP, OSBPL11, OSBPL1A, OSBPL7, OSCAR, OSCP1, OSGEP
- OSGIN1, OSR2, OSTM1, OTP, OTUD3, OTUD5, OTUD6B, OTX1, OTX2, OVCA2, OVOL1, OVOL2, OVOL3, OXNAD1, P3H2, PAAF1, PABIR1, PABIR2, PABIR3, PABPN1, PACRGL, PACSIN1, PADI1, PADI3, PAF1, PAGE1, PAGE3, PAK2, PAK5, PAK6, PALB2, PALM, PALM3, PALS1, PAM16, PAOX, PAPOLA, PAPOLB, PAPOLG, PAPSS1, PARG, PARK7, PARM1, PARP1, PARP11, PARP12, PARP2, PARP3, PARP4, PARP8
- PARP9, PARPBP, PATZ1, PAX2, PAX3, PAX5, PAX6, PAX8, PAX9, PAXBP1, PAXIP1, PAXX, PBDC1, PBOV1, PBRM1, PBX1, PBX2, PBX3, PBXIP1, PCBD1, PCBP1, PCBP2, PCBP3, PCDH1, PCDH10, PCDH15, PCDH9, PCDHA4, PCDHAC1, PCDHAC2, PCDHB1, PCDHB15, PCDHB2, PCDHB6, PCDHGA1, PCDHGA10, PCDHGA11, PCDHGA12, PCDHGA2, PCDHGA3, PCDHGA4, PCDHGA5, PCDHGA6, PCDHGA7, PCDHGA8, PCDHGA9, PCDHGB1, PCDHGB2, PCDHGB3, PCDHGB4
- PCDHGB5, PCDHGB6, PCDHGB7, PCDHGC4, PCDHGC5, PCED1A, PCF11, PCGF1, PCGF2, PCGF3, PCGF5, PCID2, PCIF1, PCMTD1, PCMTD2, PCNA, PCNP, PCNX1, PCOLCE2, PCP4, PCP4L1, PCTP, PCYOX1L, PCYT1A, PCYT2, PDCD2, PDCD4, PDCD5, PDCD6, PDCL, PDCL3, PDE1A, PDE4A, PDE4D, PDE7B, PDE8B, PDE9A, PDF, PDGFRA, PDGFRL, PDHB, PDHX, PDIK1L, PDK2, PDLIM5, PDP1, PDS5A, PDS5B, PDX1, PDXK
- PDZD7, PDZK1, PDZRN3, PEA15, PEAR1, PEF1, PEG10, PEG3, PELI1, PELI2, PELI3, PELO, PELP1, PEPD, PER1, PER2, PES1, PEX11B, PEX2, PEX3, PEX7, PFDN2, PFDN6, PFKFB2, PFKFB3, PGAM1, PGAM2, PGAM4, PGAP6, PGBD1, PGBD4, PGBD5, PGC, PGCKA1, PGF, PGGT1B, PGLS, PGLYRP1, PGM3, PHACTR3, PHAX, PHC1, PHC2, PHC3, PHF1, PHF10, PHF11, PHF12, PHF14, PHF2
- PHF20, PHF20L1, PHF21A, PHF21B, PHF23, PHF3, PHF5A, PHF6, PHF7, PHF8, PHGDH, PHIP, PHKA2, PHLDA1, PHOSPHO2, PHOX2A, PHOX2B, PHPT1, PHTF2, PHYHIP, PI4KA, PIANP, PIAS1, PIAS2, PIAS3, PIAS4, PIERCE1, PIF1, PIGL, PIGO, PIGQ, PIGU, PIGX, PIH1D2, PIK3AP1, PIK3C2A, PIK3C2B, PIK3CB, PIK3R3, PIK3R6, PIM1, PIMREG, PIN1, PIN4, PINX1, PIP4K2B, PIP4K2C, PIP5K1A, PIP5K1B, PIP5K1C
- PIR, PITPNC1, PITX2, PIWIL4, PJA1, PKIG, PKMYT1, PKN2, PKNOX1, PKNOX2, PKP1, PKP2, PKP3, PLA2G15, PLA2G4F, PLAA, PLAAT5, PLAC8L1, PLAG1, PLAGL2, PLCB3, PLCG2, PLCXD2, PLD3, PLEKHA1, PLEKHA2, PLEKHA5, PLEKHA7, PLEKHA8, PLEKHG1, PLEKHG2, PLEKHG4B, PLEKHG5, PLEKHH2, PLEKHO2, PLK2, PLOD1, PLPP4, PLPP6, PLPP7, PLPPR1, PLPPR2, PLPPR3, PLRG1, PLSCR1, PLSCR2, PLSCR4, PLXNA1, PM20D2, PMF1
- PMFBP1, PMM2, PMS1, PMS2, PNKP, PNMA1, PNMA8A, PNO1, PNPLA2, PNPLA8, PNPO, PNRC1, PNRC2, POC1B, POF1B, POGK, POGLUT2, POGLUT3, POGZ, POLA1, POLA2, POLD1, POLD2, POLD3, POLE, POLE2, POLE3, POLE4, POLH, POLK, POLL, POLM, POLN, POLQ, POLR1A, POLR1C, POLR1D, POLR1E, POLR1F, POLR1G, POLR2A, POLR2B, POLR2C, POLR2D, POLR2E, POLR2F, POLR2G, POLR2H, POLR2I, POLR2J
- POLR2J2, POLR2J3, POLR2L, POLR2M, POLR3A, POLR3C, POLR3D, POLR3E, POLR3F, POLR3G, POLR3H, POLR3K, POM121, POM121C, POMT2, POMZP3, POP4, POP5, POR, POT1, POU1F1, POU2AF2, POU2AF3, POU2F1, POU2F2, POU2F3, POU3F1, POU3F2, POU3F3, POU3F4, POU4F3, POU5F1, POU5F1B, POU5F2, PP2D1, PPARA, PPARG, PPARGC1A, PPARGC1B, PPDPF, PPHLN1, PPIB, PPID, PPIL2, PPIL3, PPIL4, PPL, PPM1D, PPM1E, PPM1F
- PPM1G, PPM1H, PPM1L, PPME1, PPP1CA, PPP1CB, PPP1R10, PPP1R13B, PPP1R14A, PPP1R18, PPP1R1C, PPP1R2, PPP1R21, PPP1R26, PPP1R2B, PPP1R35, PPP1R3C, PPP1R3F, PPP1R8, PPP2CB, PPP2R3B, PPP2R3C, PPP2R5C, PPP3CA, PPP3CB, PPP3CC, PPP4C, PPP4R2, PPP4R3A, PPP4R3B, PPP6R3, PPRC1, PQBP1, PRAC1, PRAME, PRAMEF12, PRC1, PRDM1, PRDM10, PRDM12, PRDM13, PRDM14, PRDM15, PRDM16, PRDM2, PRDM4, PRDM5, PRDM6, PRDM8, PRELID1
- PRELID2, PRELID3B, PRICKLE1, PRIM2, PRIMPOL, PRKAA2, PRKAB1, PRKAB2, PRKAG1, PRKAG2, PRKCB, PRKD2, PRKD3, PRKDC, PRKRA, PRKX, PRM1, PRMT1, PRMT2, PRMT5, PRMT6, PRMT7, PRMT9, PROB1, PRODH, PRODH2, PROM2, PRORP, PROSER1, PROX1, PRPF3, PRPF31, PRPF38A, PRPF39, PRPF40B, PRPF6, PRPF8, PRPSAP2, PRR13, PRR14, PRR14L, PRR16, PRR19, PRR22, PRR23A, PRR23B, PRR23C, PRR23E, PRR3, PRR36
- PRR7, PRR9, PRRC2A, PRRG1, PRRG2, PRRT3, PRRT4, PRRX1, PRRX2, PRTFDC1, PRXL2B, PSD3, PSEN1, PSIP1, PSKH2, PSMA1, PSMA4, PSMA6, PSMB1, PSMB2, PSMB4, PSMB5, PSMB6, PSMB7, PSMC1, PSMC3, PSMC3IP, PSMC4, PSMC6, PSMD1, PSMD11, PSMD12, PSMD14, PSMD2, PSMD3, PSMD4, PSMD5, PSMD7, PSME2, PSME3, PSME3IP1, PSME4, PSMG1, PSMG2, PSMG4, PSORS1C1, PSPC1, PSRC1, PTAFR, PTBP1
- PTBP2, PTBP3, PTDSS1, PTEN, PTER, PTF1A, PTGES3, PTGR3, PTHLH, PTK6, PTMA, PTMS, PTOV1, PTPA, PTPDC1, PTPN11, PTPN14, PTPN2, PTPN22, PTPN23, PTPN4, PTPN6, PTPRA, PTPRC, PTPRD, PTPRJ, PTRHD1, PTTG1IP, PUDP, PUF60, PUM1, PURB, PURG, PUS1, PUS10, PUS3, PUS7, PVALB, PVR, PWWP2A, PWWP2B, PWWP3A, PXDNL, PYCARD, PYDC2, PYGO1, PYGO2, PYHIN1, PYM1, PYURF
- QKI, QRICH2, QSER1, QSOX2, R3HCC1, R3HCC1L, R3HDM1, R3HDM2, R3HDM4, R3HDML, RAB11FIP2, RAB29, RAB34, RAB3A, RAB3GAP1, RAB3IP, RAB5A, RAB8A, RAB9A, RAC1, RACGAP1, RACK1, RAD1, RAD17, RAD18, RAD21, RAD23A, RAD23B, RAD50, RAD51AP1, RAD51B, RAD51C, RAD54B, RAD54L, RAD54L2, RAD9A, RADIL, RAE1, RAG1, RAG2, RAI1, RAI14, RALBP1, RALGDS, RALGPS2, RALY, RALYL, RAMAC, RAMACL, RAMP1
- RAN, RANBP17, RANBP2, RANBP3, RANBP3L, RANBP9, RANGRF, RAPGEF5, RAPGEFL1, RARA, RARB, RARG, RARS1, RASAL3, RASD1, RASGEF1B, RASGRP4, RASSF2, RASSF4, RASSF6, RAVER1, RAVER2, RAX2, RB1, RBAK, RBBP4, RBBP5, RBBP7, RBBP8, RBBP8NL, RBBP9, RBFOX1, RBFOX2, RBFOX3, RBIS, RBKS, RBL1, RBL2, RBM11, RBM12, RBM12B, RBM15, RBM15B, RBM17, RBM18, RBM20, RBM22, RBM23, RBM24, RBM3
- RBM33, RBM34, RBM38, RBM39, RBM4, RBM42, RBM43, RBM45, RBM47, RBM48, RBM4B, RBM5, RBM7, RBMS2, RBMX, RBMXL1, RBMY1A1, RBMY1B, RBMY1D, RBMY1E, RBMY1F, RBP1, RBPJ, RBPMS, RBX1, RCAN2, RCBTB1, RCBTB2, RCC1, RCHY1, RCL1, RCOR1, RCOR2, RCOR3, RDH14, RDH8, RDX, REC8, RECQL, RECQL4, RECQL5, RELB, RELT, REPIN1, RERE, RERG, RERGL, REST, RETREG3, REV3L
- REXO1, REXO4, RFC1, RFC2, RFC3, RFC4, RFC5, RFESD, RFNG, RFWD3, RFX1, RFX2, RFX3, RFX4, RFX5, RFX7, RFX8, RFXANK, RGCC, RGL1, RGL2, RGL3, RGMA, RGMB, RGS10, RGS12, RGS14, RGS6, RGS9, RHBDL1, RHBG, RHCE, RHD, RHEBL1, RHOBTB1, RHOF, RHOJ, RHOXF1, RHOXF2, RHOXF2B, RHPN1, RIF1, RIIAD1, RILPL1, RIMBP2, RIMKLB, RIMOC1, RIMS3, RIMS4, RING1
- RINL, RIOX2, RIPOR3, RIT2, RITA1, RLBP1, RLF, RLIM, RMC1, RMI1, RMND5A, RNASE1, RNASEH1, RNASEH2A, RNASEH2B, RNASEH2C, RNF10, RNF111, RNF113A, RNF121, RNF126, RNF13, RNF14, RNF141, RNF145, RNF146, RNF166, RNF168, RNF169, RNF181, RNF182, RNF187, RNF2, RNF20, RNF208, RNF212B, RNF216, RNF220, RNF224, RNF25, RNF26, RNF34, RNF38, RNF4, RNF40, RNF41, RNF44, RNF7, RNF8, RNFT2
- RNGTT, RNH1, RNMT, RNPC3, RNPEPL1, RNPS1, RO60, ROM1, ROPN1L, RORB, RP2, RP9, RPA1, RPA2, RPA4, RPAIN, RPAP1, RPE, RPEL1, RPF2, RPIA, RPL18A, RPL22, RPL22L1, RPL27, RPP14, RPP25, RPP25L, RPP30, RPP40, RPRD1A, RPRD1B, RPRD2, RPS19, RPS19BP1, RPS6KA1, RPS6KA2, RPS6KA3, RPS6KA4, RPS6KA5, RPS6KA6, RPS6KB1, RPS6KL1, RPUSD1, RPUSD2, RPUSD3, RPUSD4, RRAD, RRAGC, RRAGD
- RRM2, RRM2B, RRP15, RRP1B, RRP36, RRP7A, RRP8, RRP9, RSBN1, RSC1A1, RSF1, RSKR, RSL24D1, RSRP1, RTCA, RTCB, RTEL1, RTF1, RTF2, RTKN, RTKN2, RTL3, RTL4, RTL5, RTN4RL1, RTP4, RTRAF, RUBCN, RUFY2, RUNX1, RUNX1T1, RUNX2, RUNX3, RUSF1, RUVBL1, RUVBL2, RXRA, RXRB, RXRG, RXYLT1, RYBP, RYR2, S100A1, S100A11, S100A13, S100A2, S100A4, S100A5, S100B, S100P
- S100Z, SAAL1, SACM1L, SAE1, SAFB, SAFB2, SAGE1, SALL1, SALL2, SALL4, SAMD1, SAMD10, SAMD11, SAMD14, SAMD15, SAMHD1, SAMSN1, SANBR, SAP18, SAP30, SAP30BP, SAP30L, SAPCD2, SARS2, SART3, SASH1, SASH3, SATB1, SATB2, SATL1, SAXO4, SBDS, SBF2, SBNO1, SC5D, SCAF1, SCAF11, SCAF4, SCAF8, SCAI, SCAMP1, SCAND3, SCAPER, SCARF2, SCEL, SCFD2, SCHIP1, SCMH1, SCML1, SCML4
- SCN1A, SCN5A, SCNM1, SCNN1G, SCOC, SCP2, SCRIB, SCRN2, SCRT2, SDAD1, SDC3, SDCBP, SDCBP2, SDHAF4, SDHB, SDR39U1, SEC13, SEC14L1, SEC14L2, SEC14L6, SEC22C, SEC24B, SEC31B, SECISBP2, SECISBP2L, SELENOH, SELENOK, SELENOM, SELENOP, SEMA3E, SEMA4B, SEMA4D, SEMA6A, SENP1, SENP3, SENP6, SENP7, SENP8, SEPHS1, SEPHS2, SEPTIN3, SEPTIN5, SERF2, SERGEF, SERINC2, SERPINA10, SERPINB10, SERPINB9, SERTAD1, SERTAD2
- SERTAD4, SESN1, SESN3, SET, SETBP1, SETD1B, SETD5, SETD6, SETD9, SETDB1, SETDB2, SETSIP, SETX, SF1, SF3A1, SF3A2, SF3A3, SF3B3, SF3B5, SF3B6, SFMBT1, SFMBT2, SFPQ, SFR1, SFSWAP, SFT2D1, SFXN4, SFXN5, SGCE, SGF29, SGK2, SGK3, SGMS1, SGMS2, SGO1, SGO2, SGPP1, SGSM2, SGTA, SGTB, SH2B1, SH2B3, SH2D3A, SH2D7, SH3BGRL2, SH3BP5, SH3BP5L, SH3D19, SH3D21, SH3GLB2
- SH3PXD2B, SH3RF2, SH3RF3, SH3TC1, SH3TC2, SH3YL1, SHANK2, SHANK3, SHB, SHC3, SHE, SHF, SHFL, SHISA2, SHISA6, SHLD2, SHLD3, SHMT1, SHOC1, SHOC2, SHOX, SHPK, SHPRH, SHQ1, SHROOM4, SHTN1, SIAH1, SIAH2, SIAH3, SIGLEC11, SIGLEC15, SIK1, SIK2, SIM2, SIMC1, SIN3A, SIN3B, SINHCAF, SIPA1, SIPA1L2, SIPA1L3, SIRT1, SIRT2, SIRT6, SIRT7, SIVA1, SIX1, SIX2, SIX3, SIX4
- SIX5, SIX6, SIX6OS1, SKAP1, SKAP2, SKI, SKIC2, SKIC3, SKIC8, SKIDA1, SKIL, SKOR1, SKP1, SKP2, SLA2, SLBP, SLC10A5, SLC12A1, SLC12A4, SLC12A8, SLC13A5, SLC15A1, SLC16A7, SLC16A9, SLC17A9, SLC19A3, SLC22A23, SLC23A3, SLC25A10, SLC25A18, SLC25A22, SLC25A30, SLC25A32, SLC25A36, SLC25A44, SLC26A11, SLC2A11, SLC30A3, SLC30A5, SLC34A1, SLC34A2, SLC35C2, SLC35E2B, SLC35F1, SLC35F6, SLC38A7, SLC39A10, SLC39A11, SLC39A5, SLC39A6
- SLC39A7, SLC3A2, SLC40A1, SLC43A3, SLC44A1, SLC45A3, SLC4A11, SLC4A1AP, SLC4A3, SLC5A11, SLC5A12, SLC66A2, SLC6A11, SLC6A13, SLC6A9, SLC7A10, SLC7A14, SLC7A4, SLC7A6OS, SLC8A1, SLC8A3, SLC9A1, SLC9A4, SLC9B2, SLCO4C1, SLF1, SLF2, SLFN11, SLFN5, SLTM, SLU7, SLX1B, SLX4, SLX9, SMAD1, SMAD2, SMAD3, SMAD4, SMAD5, SMAD6, SMAD7, SMAD9, SMAGP, SMAP, SMAP2, SMARCA1, SMARCA2, SMARCA4, SMARCA5, SMARCAD1
- SMARCAL1, SMARCB1, SMARCC1, SMARCC2, SMARCD1, SMARCD2, SMARCD3, SMARCE1, SMC1A, SMC1B, SMC2, SMC3, SMC6, SMCHD1, SMCR8, SMDT1, SMG1, SMG8, SMIM13, SMIM18, SMIM2, SMIM20, SMIM22, SMIM24, SMIM26, SMNDC1, SMOX, SMPDL3A, SMTN, SMTNL2, SMUG1, SMURF1, SMYD3, SMYD4, SMYD5, SNAI1, SNAI2, SNAI3, SNAPC1, SNAPC2, SNAPC3, SNAPC4, SNAPC5, SNCAIP, SNF8, SNIP1, SNORC, SNRK, SNRNP200, SNRNP25
- SNRNP27, SNRNP48, SNRNP70, SNRPA, SNRPA1, SNRPB, SNRPC, SNRPD3, SNRPG, SNRPN, SNTB2, SNTG2, SNUPN, SNW1, SNX10, SNX20, SNX22, SNX30, SNX31, SOBP, SOCS1, SOCS4, SOCS5, SOD1, SOS2, SOX10, SOX11, SOX12, SOX13, SOX15, SOX17, SOX18, SOX2, SOX21, SOX3, SOX30, SOX4, SOX5, SOX6, SOX8, SOX9, SP1, SP100, SP110, SP140L, SP2, SP3, SP4, SP5, SP6
- SP8, SPAG7, SPAG8, SPANXA1, SPANXB1, SPANXC, SPANXD, SPANXN2, SPANXN3, SPAST, SPATA12, SPATA13, SPATA17, SPATA18, SPATA2, SPATA24, SPATA2L, SPATA31H1, SPATA33, SPATA4, SPATA6, SPATS1, SPC24, SPDEF, SPDYA, SPECC1, SPEN, SPHK2, SPI1, SPIDR, SPIN1, SPIN2A, SPIN2B, SPIN3, SPIN4, SPINK13, SPINK4, SPINK9, SPINT1, SPIRE1, SPIRE2, SPMIP3, SPMIP4, SPMIP6, SPOCD1, SPPL2B, SPR, SPRED1, SPRED2, SPRED3
- SPRR4, SPRTN, SPRY1, SPRYD3, SPRYD4, SPSB4, SPTBN4, SPTY2D1, SRA1, SRARP, SRCAP, SREBF1, SREBF2, SREK1, SREK1IP1, SRF, SRI, SRM, SRP14, SRPK1, SRPK2, SRRT, SRSF1, SRSF10, SRSF2, SRSF3, SRSF5, SRSF7, SRSF8, SRSF9, SS18, SS18L1, SS18L2, SSB, SSBP2, SSBP3, SSBP4, SSC5D, SSH1, SSNA1, SSPN, SSRP1, SSTR2, SSU72, SSX1, SSX2, SSX3, SSX4, SSX5, SSX7
- ST14, ST6GAL2, ST6GALNAC1, ST6GALNAC3, ST6GALNAC4, ST7, ST8SIA2, STAB1, STAC, STAC3, STAG1, STAG2, STAG3, STAM2, STAMBP, STARD13, STARD3, STAT1, STAT3, STAT4, STAT5A, STAT6, STAU2, STEAP4, STEEP1, STH, STIL, STING1, STIP1, STK10, STK11, STK16, STK17B, STK26, STK32B, STK33, STK35, STK39, STK4, STK40, STN1, STOX1, STOX2, STPG1, STPG4, STRADA, STRN, STUB1, STX12, STX5
- STX6, STXBP1, STXBP3, STYK1, STYX, STYXL2, SUB1, SUFU, SUGP1, SUGP2, SULT1B1, SUMO1, SUMO2, SUMO3, SUMO4, SUN3, SUPT16H, SUPT3H, SUPT4H1, SUPT5H, SUPT6H, SUPT7L, SURF2, SURF6, SUSD1, SUZ12, SV2C, SVBP, SWI5, SWSAP1, SYAP1, SYCE1, SYCE2, SYCE3, SYCP2, SYCP2L, SYDE1, SYMPK, SYN2, SYNCRIP, SYNE1, SYNGAP1, SYNJ1, SYNPR, SYT10, SYT17, SYTL2, SYVN1, SZRD1, SZT2
- TACC2, TADA1, TADA3, TAF1, TAF10, TAF11, TAF13, TAF15, TAF1A, TAF1B, TAF1C, TAF1D, TAF3, TAF4, TAF4B, TAF5, TAF6, TAF6L, TAF7, TAF7L, TAF8, TAF9, TAF9B, TAGLN, TAL1, TAOK2, TAPT1, TARBP2, TARDBP, TARS2, TAS2R5, TASL, TASOR, TASOR2, TATDN1, TATDN3, TAX1BP1, TBC1D12, TBC1D14, TBC1D19, TBC1D2, TBC1D22A, TBC1D22B, TBC1D28, TBC1D8, TBC1D9B, TBCK, TBK1, TBKBP1, TBL1X
- TBL1XR1, TBL1Y, TBP, TBPL1, TBRG1, TBX10, TBX15, TBX18, TBX2, TBX3, TBX5, TBX6, TBXT, TC2N, TCEA1, TCEA2, TCEA3, TCEAL1, TCEAL3, TCEAL5, TCEAL6, TCEAL7, TCEAL8, TCEAL9, TCEANC2, TCERG1, TCERG1L, TCF12, TCF19, TCF20, TCF21, TCF3, TCF4, TCF7, TCF7L1, TCF7L2, TCFL5, TCIM, TCL1A, TCTN1, TDG, TDP1, TDP2, TDRD3, TDRD7, TEAD1, TEAD2, TEAD4, TECPR2, TEDC1
- TEDC2, TEN1, TENM1, TENM3, TENT4A, TENT5A, TENT5C, TEP1, TERB1, TERB2, TERF2, TERF2IP, TERT, TESC, TESK2, TESMIN, TET1, TET2, TET3, TEX10, TEX13C, TEX15, TEX2, TEX261, TEX52, TEX55, TEX9, TFAP2A, TFAP2B, TFAP2C, TFAP2D, TFAP4, TFCP2, TFDP1, TFDP2, TFDP3, TFE3, TFEC, TFF3, TFIP11, TFPT, TGDS, TGIF1, TGIF2, TGIF2LX, TGOLN2, THAP1, THAP10, THAP11, THAP2
- THAP3, THAP4, THAP5, THAP6, THAP7, THAP8, THBD, THEMIS, THEMIS2, THOC2, THOC3, THOC5, THOC6, THRSP, THSD7B, THTPA, THUMPD2, THY1, THYN1, TIA1, TIAL1, TIAM1, TIAM2, TICAM1, TICRR, TIFA, TIGD1, TIGD3, TIGD4, TIGD6, TIMELESS, TIMM17A, TIMM29, TIMM50, TIMMDC1, TIRAP, TJP2, TJP3, TKFC, TKT, TLE1, TLE3, TLE4, TLE5, TLK1, TLNRD1, TLR2, TLR5, TLX2, TLX3
- TM2D1, TM2D2, TM2D3, TM4SF5, TM7SF3, TMA16, TMA7, TMC5, TMCO6, TMEM100, TMEM101, TMEM104, TMEM116, TMEM121B, TMEM126A, TMEM132E, TMEM14A, TMEM154, TMEM175, TMEM176B, TMEM177, TMEM178A, TMEM182, TMEM183A, TMEM184A, TMEM184B, TMEM184C, TMEM192, TMEM196, TMEM201, TMEM205, TMEM215, TMEM221, TMEM223, TMEM233, TMEM250, TMEM254, TMEM255A, TMEM255B, TMEM267, TMEM35B, TMEM38A, TMEM39A, TMEM41A, TMEM42, TMEM45B, TMEM51, TMEM52, TMEM62, TMEM69
- TMEM70, TMEM74B, TMEM82, TMEM86A, TMEM92, TMEM94, TMEM98, TMOD2, TMPPE, TMPRSS13, TMPRSS5, TMSB4X, TMTC1, TMUB1, TMX2, TNFAIP2, TNFAIP8, TNFAIP8L3, TNFRSF11B, TNFRSF19, TNFRSF25, TNFSF15, TNFSF4, TNIK, TNIP1, TNIP2, TNIP3, TNKS, TNNC1, TNNC2, TNNI1, TNNT1, TNNT2, TNPO1, TNPO2, TNPO3, TNRC18, TNRC6A, TNRC6C, TOB1, TOE1, TOGARAM2, TONSL, TOP1, TOP2A, TOP2B, TOP3B, TOPBP1, TOPORS, TOR4A
- TOX, TOX2, TOX3, TOX4, TP53, TP53BP1, TP63, TP73, TPBG, TPI1, TPRG1, TPX2, TRA2A, TRA2B, TRABD, TRABD2B, TRAF1, TRAF3IP1, TRAF4, TRAFD1, TRAK1, TRAK2, TRANK1, TRAPPC12, TRAPPC13, TRAPPC2, TRAPPC2B, TRAPPC9, TRDN, TRERF1, TRIAP1, TRIB2, TRIB3, TRIM11, TRIM21, TRIM22, TRIM24, TRIM25, TRIM26, TRIM27, TRIM28, TRIM29, TRIM33, TRIM35, TRIM41, TRIM45, TRIM49D2, TRIM56, TRIM60, TRIM65
- TRIM66, TRIM68, TRIM7, TRIM72, TRIM8, TRIP10, TRIP13, TRIP4, TRIR, TRMO, TRMT1, TRMT10A, TRMT10B, TRMT10C, TRMT112, TRMT12, TRMT13, TRMT1L, TRMT2A, TRMT2B, TRMT5, TRMT6, TRMT9B, TRNAU1AP, TRPM4, TRPM7, TRPS1, TRRAP, TSACC, TSC22D1, TSEN15, TSEN2, TSEN34, TSEN54, TSFM, TSHZ1, TSHZ2, TSHZ3, TSKU, TSN, TSNAX, TSNAXIP1, TSPAN1, TSPAN13, TSPAN2, TSPAN3, TSPAN31, TSPAN32, TSPAN5, TSPAN9
- TSPYL1, TSPYL6, TSR1, TSR2, TSSC4, TSSK3, TSTD2, TTBK1, TTC13, TTC14, TTC21A, TTC24, TTC3, TTC31, TTC32, TTC33, TTC36, TTC39C, TTC5, TTC9B, TTC9C, TTI1, TTI2, TTL, TTLL9, TTYH1, TUBD1, TUBGCP2, TULP3, TUSC1, TUT1, TUT7, TWIST2, TXK, TXLNA, TXN, TXNL4A, TXNL4B, TXNRD1, TXNRD3, TYSND1, TYW1, TYW1B, U2AF1, U2AF1L4, U2AF2, U2SURP, UACA, UAP1, UBA1
- UBA2, UBA3, UBA52, UBA6, UBA7, UBALD1, UBASH3A, UBASH3B, UBD, UBE2A, UBE2B, UBE2E1, UBE2E2, UBE2G1, UBE2I, UBE2L3, UBE2L5, UBE2M, UBE2N, UBE2NL, UBE2O, UBE2Q1, UBE2QL1, UBE2R2, UBE2S, UBE2T, UBE2V1, UBE2V2, UBE2Z, UBE3A, UBFD1, UBL4A, UBL7, UBLCP1, UBN1, UBN2, UBOX5, UBP1, UBQLN1, UBQLN4, UBR1, UBR2, UBR3, UBR4, UBR5, UBR7, UBXN1, UBXN2B, UBXN7, UBXN8
- UCHL1, UCHL3, UCHL5, UCK1, UCK2, UCP3, UEVLD, UFD1, UFSP2, UGDH, UGP2, UGT3A2, UHMK1, UHRF1, UHRF2, UIMC1, UMAD1, UNC13B, UNC79, UNC93B1, UNCX, UNG, UPF1, UPF3A, UPF3B, UPP1, UPP2, UPRT, UQCC1, UQCC3, UQCC5, URI1, URM1, UROD, USB1, USF1, USF2, USF3, USH1G, USP1, USP10, USP11, USP12, USP13, USP15, USP16, USP20, USP21, USP24, USP26
- USP27X, USP28, USP3, USP33, USP34, USP35, USP37, USP38, USP39, USP4, USP42, USP43, USP45, USP48, USP5, USP7, UTP11, UTP18, UTRN, UTY, UVSSA, VAMP5, VAMP8, VASH1, VASN, VAX1, VCF1, VCP, VDR, VEPH1, VEZF1, VEZT, VGLL1, VGLL4, VHL, VIRMA, VN1R1, VPS13D, VPS33A, VPS37A, VPS37C, VPS54, VPS9D1, VRK1, VRK3, VRTN, VSIG10L, VSIG2, VSTM4, VTA1
- VWA3B, VWA5A, VWA5B2, VWCE, WAC, WAPL, WASHC4, WBP11, WBP1L, WBP2, WBP4, WDFY4, WDHD1, WDR13, WDR18, WDR19, WDR25, WDR26, WDR27, WDR3, WDR33, WDR4, WDR41, WDR45B, WDR5, WDR55, WDR5B, WDR7, WDR74, WDR77, WDR81, WDR83, WDR88, WDSUB1, WEE2, WIPI1, WIPI2, WIZ, WNT2B, WRAP53, WRNIP1, WSCD1, WSCD2, WT1, WWOX, WWTR1, XAB2, XAF1, XAGE1B, XAGE5
- XDH, XIAP, XIRP1, XIRP2, XK, XPA, XPC, XPO1, XPO4, XPO5, XPO6, XPOT, XRCC1, XRCC2, XRCC3, XRCC4, XRCC5, XRCC6, XRN2, XRRA1, YAF2, YAP1, YBEY, YEATS2, YEATS4, YIPF1, YIPF3, YIPF5, YJU2, YOD1, YPEL5, YTHDC1, YTHDC2, YWHAQ, YY1, YY2, ZAR1L, ZBED1, ZBED3, ZBED4, ZBED5, ZBED6, ZBTB1, ZBTB10, ZBTB11, ZBTB12, ZBTB14, ZBTB18, ZBTB2, ZBTB20
- ZBTB21, ZBTB22, ZBTB24, ZBTB25, ZBTB33, ZBTB34, ZBTB37, ZBTB38, ZBTB4, ZBTB40, ZBTB41, ZBTB42, ZBTB43, ZBTB44, ZBTB46, ZBTB47, ZBTB48, ZBTB49, ZBTB5, ZBTB6, ZBTB7A, ZBTB7B, ZBTB8B, ZBTB9, ZC3H12A, ZC3H12D, ZC3H13, ZC3H3, ZC3H4, ZC3H6, ZC3H8, ZC3HC1, ZCCHC10, ZCCHC2, ZCCHC24, ZCCHC8, ZCCHC9, ZDBF2, ZDHHC12, ZDHHC16, ZDHHC23, ZDHHC5, ZDHHC8, ZEB1, ZEB2, ZFAND2B, ZFAND3, ZFAND5, ZFAND6, ZFAT
- ZFC3H1, ZFHX2, ZFHX3, ZFHX4, ZFP1, ZFP28, ZFP3, ZFP37, ZFP41, ZFP62, ZFP64, ZFP69, ZFP69B, ZFP82, ZFP91, ZFPM1, ZFPM2, ZFR, ZFR2, ZFTRAF1, ZFX, ZFY, ZFYVE27, ZFYVE28, ZG16B, ZGLP1, ZGPAT, ZGRF1, ZHX1, ZHX1-C8orf76, ZHX2, ZHX3, ZIC1, ZIC3, ZIC4, ZIC5, ZKSCAN1, ZKSCAN2, ZKSCAN3, ZKSCAN4, ZKSCAN8, ZMAT1, ZMAT2, ZMAT3, ZMAT4, ZMAT5, ZMIZ1, ZMIZ2, ZMYM1, ZMYM2
- ZMYM3, ZMYM4, ZMYM5, ZMYM6, ZMYND11, ZMYND12, ZMYND8, ZNF10, ZNF106, ZNF112, ZNF114, ZNF12, ZNF121, ZNF124, ZNF131, ZNF133, ZNF134, ZNF14, ZNF140, ZNF142, ZNF143, ZNF148, ZNF154, ZNF155, ZNF16, ZNF18, ZNF180, ZNF181, ZNF182, ZNF184, ZNF195, ZNF197, ZNF2, ZNF20, ZNF205, ZNF207, ZNF212, ZNF213, ZNF214, ZNF215, ZNF219, ZNF22, ZNF222, ZNF223, ZNF224, ZNF225, ZNF232, ZNF233, ZNF235, ZNF236
- ZNF239, ZNF24, ZNF248, ZNF25, ZNF251, ZNF256, ZNF260, ZNF263, ZNF264, ZNF266, ZNF267, ZNF273, ZNF274, ZNF276, ZNF277, ZNF280A, ZNF280B, ZNF280C, ZNF280D, ZNF281, ZNF282, ZNF283, ZNF292, ZNF296, ZNF3, ZNF30, ZNF300, ZNF302, ZNF317, ZNF318, ZNF319, ZNF32, ZNF320, ZNF322, ZNF324, ZNF326, ZNF329, ZNF330, ZNF331, ZNF333, ZNF334, ZNF335, ZNF34, ZNF341, ZNF343, ZNF346, ZNF35, ZNF350, ZNF354A, ZNF354B
- ZNF354C, ZNF358, ZNF362, ZNF366, ZNF367, ZNF383, ZNF384, ZNF385A, ZNF394, ZNF395, ZNF398, ZNF407, ZNF41, ZNF410, ZNF414, ZNF416, ZNF417, ZNF418, ZNF419, ZNF420, ZNF423, ZNF425, ZNF426, ZNF429, ZNF432, ZNF436, ZNF438, ZNF439, ZNF44, ZNF440, ZNF443, ZNF444, ZNF445, ZNF449, ZNF45, ZNF451, ZNF460, ZNF461, ZNF462, ZNF469, ZNF470, ZNF471, ZNF473, ZNF474, ZNF480, ZNF484, ZNF487, ZNF488, ZNF496, ZNF497
- ZNF500, ZNF503, ZNF510, ZNF511, ZNF512, ZNF512B, ZNF514, ZNF516, ZNF517, ZNF518A, ZNF518B, ZNF521, ZNF524, ZNF526, ZNF529, ZNF532, ZNF536, ZNF540, ZNF541, ZNF543, ZNF544, ZNF546, ZNF548, ZNF549, ZNF551, ZNF552, ZNF554, ZNF556, ZNF557, ZNF559, ZNF560, ZNF561, ZNF562, ZNF565, ZNF566, ZNF567, ZNF568, ZNF569, ZNF570, ZNF571, ZNF574, ZNF575, ZNF576, ZNF577, ZNF579, ZNF580, ZNF581, ZNF582, ZNF585B, ZNF587
- ZNF587B, ZNF589, ZNF592, ZNF593, ZNF594, ZNF597, ZNF599, ZNF605, ZNF606, ZNF607, ZNF608, ZNF609, ZNF610, ZNF613, ZNF614, ZNF618, ZNF619, ZNF622, ZNF623, ZNF625, ZNF626, ZNF627, ZNF628, ZNF629, ZNF630, ZNF638, ZNF639, ZNF641, ZNF646, ZNF652, ZNF653, ZNF654, ZNF655, ZNF658, ZNF664, ZNF667, ZNF668, ZNF670, ZNF671, ZNF672, ZNF674, ZNF677, ZNF678, ZNF680, ZNF684, ZNF687, ZNF688, ZNF689, ZNF69, ZNF691
- ZNF692, ZNF696, ZNF697, ZNF700, ZNF701, ZNF704, ZNF707, ZNF709, ZNF71, ZNF710, ZNF711, ZNF717, ZNF727, ZNF736, ZNF74, ZNF740, ZNF746, ZNF749, ZNF75A, ZNF75D, ZNF76, ZNF763, ZNF768, ZNF77, ZNF770, ZNF771, ZNF773, ZNF776, ZNF777, ZNF778, ZNF780A, ZNF780B, ZNF782, ZNF784, ZNF786, ZNF787, ZNF789, ZNF79, ZNF791, ZNF792, ZNF793, ZNF799, ZNF8, ZNF80, ZNF805, ZNF814, ZNF821, ZNF827, ZNF829, ZNF83
- ZNF830, ZNF839, ZNF84, ZNF843, ZNF85, ZNF850, ZNF860, ZNF865, ZNF875, ZNF878, ZNF879, ZNF880, ZNF891, ZNF90, ZNF92, ZNHIT1, ZNRF2, ZPLD1, ZRANB1, ZRANB2, ZRANB3, ZSCAN1, ZSCAN10, ZSCAN12, ZSCAN16, ZSCAN18, ZSCAN2, ZSCAN20, ZSCAN25, ZSCAN26, ZSCAN29, ZSCAN30, ZSCAN31, ZSCAN32, ZSCAN9, ZSWIM9, ZUP1, ZWINT, ZXDA, ZXDB, ZYG11A, ZZEF1, ZZZ3

Category: Nucleoplasm (part 2 of 2)